Puromycin biosynthesis

ModelSEED model template for fungi. Each reaction is followed by the functional roles that bring it into a model.

ATP + NAD <=> NADH + H+ + 3'-Keto-3'-deoxy-ATP (rxn03938; gapfilling)
L-Tyrosine + 3'-Amino-3'-deoxy-AMP <=> H2O + N6,N6,O-Trimethylpuromycin-5'-phosphate (rxn03941; gapfilling)
Acetyl-CoA + N6,N6,O-Trimethylpuromycin-5'-phosphate <=> CoA + H+ + N-Acetyl-N6,N6,O-tridemethylpuromycin-5'-phosphate (rxn03942; conditional)
S-Adenosyl-L-methionine + N-Acetyl-N6,N6,O-tridemethylpuromycin-5'-phosphate <=> S-Adenosyl-homocysteine + H+ + N-Acetyl-N6,O-didemethylpuromycin-5'-phosphate (rxn03943; conditional)
S-Adenosyl-L-methionine + N-Acetyl-N6,O-didemethylpuromycin-5'-phosphate <=> S-Adenosyl-homocysteine + H+ + N-Acetyl-O-demethylpuromycin-5'-phosphate (rxn03944; conditional)
S-Adenosyl-L-methionine + N-Acetyl-O-demethylpuromycin <=> S-Adenosyl-homocysteine + H+ + N-Acetylpuromycin (rxn03946; conditional)
H2O + N-Acetylpuromycin <=> Acetate + Puromycin (rxn03947; gapfilling)